# lysophospholipid acyltransferase 5
KEGG ortholog K13515
Symbol: LPCAT3, MBOAT5
EC: 2.3.1.23, 2.3.1.-

Reactions catalysed:
  Acyl-CoA + 1-Acyl-sn-glycero-3-phosphocholine <=> CoA + Phosphatidylcholine (R01318)
  Phosphatidylethanolamine + CoA <=> 1-Acyl-sn-glycero-3-phosphoethanolamine + Acyl-CoA (R04480)
  Acyl-CoA + 1-Acyl-sn-glycero-3-phosphoserine <=> CoA + Phosphatidylserine (R09035)

Pathways:
  Glycerophospholipid metabolism (map00564)
  Ferroptosis (map04216)

Functional classification:
  KEGG Orthology (KO) > Brite Hierarchies > Protein families: metabolism > Lipid biosynthesis proteins
  Enzymes > 2. Transferases > 2.3  Acyltransferases > 2.3.1  Transferring groups other than aminoacyl groups > 2.3.1.23  1-acylglycerophosphocholine O-acyltransferase
  Lipid biosynthesis proteins > Phospholipid acyltransferase > LPAAT/LPLAT

Genes in model organisms:
  Homo sapiens (human): LPCAT3
  Mus musculus (house mouse): Lpcat3
  Drosophila melanogaster (fruit fly): nes
  Caenorhabditis elegans (nematode): mboa-6
  Rattus norvegicus (rat): Lpcat3
  Danio rerio (zebrafish): lpcat3

Cross-references:
  GO: 0047184

References:
  Jain S et al. Characterization of human lysophospholipid acyltransferase 3. J Lipid Res 50:1563-70 (2009) doi:10.1194/jlr.M800398-JLR200
  Hishikawa D et al. Discovery of a lysophospholipid acyltransferase family essential for membrane asymmetry and diversity. Proc Natl Acad Sci U S A 105:2830-5 (2008) doi:10.1073/pnas.0712245105
